# ZNHIT6
Organism: Homo sapiens
Identifier: Q9NWK9
Protein name: Box C/D snoRNA protein 1

Regulation collected from pathway and interaction resources:
- AR (Androgen receptor) regulates transcription of ZNHIT6 [HTRIdb; PMID 20610535]
- TAL1 (T-cell acute lymphocytic leukemia protein 1) regulates transcription of ZNHIT6 [HOCOMOCO, PAZAR, DoRothEA confidence C; PMID 21795385]
- TRIM28 (Transcription intermediary factor 1-beta) regulates transcription of ZNHIT6 [PAZAR; PMID 17542650]
- Binding partners, no direction known: SMAD2 [HPRD, SPIKE; PMID 15231748]

Intercellular roles and location: intracellular